# PIF3 regulon

Organism: Arabidopsis thaliana
Source: AGRIS AtRegNet

Activated targets (11):
- TT4 (AT5G13930), Chalcone and stilbene synthase family protein: direct, Shin et al. 2007, PMID 17319847
- TT5 (AT3G55120), Chalcone-flavanone isomerase family protein: direct, Shin et al. 2007, PMID 17319847
- F3H (AT3G51240), flavanone 3-hydroxylase: direct, Shin et al. 2007, PMID 17319847
- TT7 (AT5G07990), Cytochrome P450 superfamily protein: direct, Shin et al. 2007, PMID 17319847
- DFR (AT5G42800), dihydroflavonol 4-reductase: direct, Shin et al. 2007, PMID 17319847
- LDOX (AT4G22880), leucoanthocyanidin dioxygenase: direct, Shin et al. 2007, PMID 17319847
- PIL1 (AT2G46970), phytochrome interacting factor 3-like 1: direct, PMID 27071129
- HFR1 (AT1G02340), basic helix-loop-helix (bHLH) DNA-binding superfamily protein: direct, PMID 27071129
- AT5G02580, argininosuccinate lyase: direct, PMID 27071129
- PAR1 (AT2G42870), phy rapidly regulated 1: direct, PMID 27071129
- NYE1 (AT4G22920), non-yellowing 1: direct, PMID 4261840

Repressed targets (1):
- GLK2 (AT5G44190), GOLDEN2-like 2: direct, PMID 4261840

Regulator gene: AT1G09530, phytochrome interacting factor 3
